Organism: Homo sapiens

Function:
Hyperpolarization-activated ion channel with very slow activation and inactivation exhibiting weak selectivity for potassium over sodium ions. May contribute to the native pacemaker currents in heart (If) and in neurons (Ih). Activated by cAMP. May mediate responses to sour stimuli

Transport:
Sodium: Extracellular Space => Cardiomyocyte, Cytosol; Potassium: Extracellular Space <= Cardiomyocyte, Cytosol; transporter in Cardiomyocyte, Cell Membrane

Enzyme or complex: Funny channel (If) (Potassium/sodium hyperpolarization-activated cyclic nucleotide-gated channel 4, HCN4, UniProt Q9Y3Q4)